Regulon: yrkP regulon
Organism: Bacillus subtilis 168
Source: SubtiWiki
two-component response regulator (OmpR family)
Regulator gene: two-component response regulator [YrkQ]
Function: unknown
Locus: BSU_26430

Activated targets (7):
Operon yrkO-yrkN
  - yrkO (BSU_26440), unknown
  - yrkN (BSU_26450), unknown
Operon yrkP-yrkQ-yrkR
  - yrkP (BSU_26430), two-component response regulator (OmpR family)
  - yrkQ (BSU_26420), two-component sensor kinase
  - yrkR (BSU_26410), unknown
Operon ykcB-ykcC
  - ykcB (BSU_12880), glucosyltransferase
  - ykcC (BSU_12890), glycosyltransferase
